Organism: Mus musculus
Source: PhosphoSitePlus regulatory sites

Modified sites with a known effect (1):
- S379 phosphorylation: TDDEVREsRFSFTAY | domain Neur_chan_memb | function: receptor desensitization, altered; activity, inhibited | PMID 17997221

Protein: Glra3 (glycine receptor, alpha 3 subunit)
Protein type: Membrane protein, integral; Membrane protein, multi-pass; Transporter; Transporter, ion channel
UniProt: Q91XP5
